Diethofencarb: biotransformation pathway (enviPath, EAWAG-SOIL)

Three aerobic degradation studies (one study with four EU soils, one study with two Japanese soils and one study with three German soils -one soil has been excluded from consideration due to unreliability of the results-) indicated that diethofencarb degrades rapidly to a number of minor metabolites (6-NO2-DFC, DPO, [DFCCOOH]), all of which did not exceed 4.7% AR), via nitration at the 6th position of the phenyl ring, oxidation at the isopropyl methyl group to the carbonyl group and subsequent cyclisation. Diethofencarb finally dissipated to CO2 (10.9-57.0% AR after 30-270 days) and non-extractable residues (28.2-82.6% AR after 62-270 days). Nonextractable residues could be fractionated to humic acid (7.7-22.1%), humin (5.3-58.6%) and fulvic acid (9.2- 23.0%). A number of other minor unidentified metabolites were detected, all of which did not exceed 3.5% AR.